AMP biosynthesis via de novo pathway in Saccharomyces cerevisiae (strain AWRI1631) (Baker's yeast)

Class: Purine metabolism

Sub-pathway: AMP from IMP
Step 1 of 2: Adenylosuccinate synthetase, gene ADE12, UniProt B5VQJ1, EC 6.3.4.4
  IMP + L-aspartate + GTP = N(6)-(1,2-dicarboxyethyl)-AMP + GDP + phosphate + 2 H(+) [RHEA:15753]
  Cofactors: Mg(2+)
  Location: Cytoplasm
  Evidence for the pathway: by sequence model
